Regulon: IscR regulon
Organism: Mannheimia succiniciproducens MBEL55E
Source: RegPrecise 3
Regulator type: Transcription factor
Regulation mode: activator (repressor)
Size: 12 genes in 3 operons
Method: comparative genomics reconstruction; positions are relative to the first gene's start codon
Biological process: Iron-sulfur cluster biogenesis
Effector: Iron-sulfur cluster redox state
Regulator family: Rrf2
Regulator locus tag: MS1727
Regulog: IscR - Pasteurellales

Regulated operons:
Operon nfuA
  Site: ATTCCCGACTATGTTAGTCAGCTAT at -59 (score 5.7)
  nfuA (MS2232): NfuA Fe-S protein maturation
Operon iscR-iscS-MS1725-iscU-iscA-hscB-hscA-fdx-yfhJ
  Site: ATAGTTGACTAATTTACTTGGTTAT at -69 (score 6.2)
  iscR (MS1727): Iron-sulfur cluster regulator IscR
  iscS (MS1726): Cysteine desulfurase (EC 2.8.1.7), IscS subfamily
  MS1725: Hypothetical protein
  iscU (MS1724): Iron-sulfur cluster assembly scaffold protein IscU
  iscA (MS1723): Iron binding protein IscA for iron-sulfur cluster assembly
  hscB (MS1722): Chaperone protein HscB
  hscA (MS1721): Chaperone protein HscA
  fdx (MS1720): ferredoxin, 2Fe-2S type, ISC system
  yfhJ (MS1719): putative Fe-S cluster assembly protein
Operon erpA-yacL
  Site: TTGGTTGAACGAATTAGTCGGTTAT at -73 (score 5.7)
  erpA (MS1307): ErpA, essential respiratory protein A / probable iron binding protein from the HesB_IscA_SufA family
  yacL (MS1308): Conserved hypothetical protein
